Organism: Homo sapiens
Specific function: Part of the innate immune responses against microbial infection (PubMed:12529506, PubMed:27572839). Specifically recognizes a set of N-terminally truncated immunoglobulins that are produced via cleavage by proteases from a range of pathogenic bacteria and fungi, including L.pneumophila, M.hyorhinis, S.pneumoniae, S.aureus and C.albicans (PubMed:27572839). Recognizes epitopes that are in part in the variable region of the immunoglobulin light chains, but requires also the constant region for signaling (PubMed:27572839). Binds to a subset of cleaved IgM, IgG3 and IgG4 molecules, but does not bind cleaved IgA1 (PubMed:27572839). Binding of N-terminally truncated immunoglobulins mediates activation of neutrophils (PubMed:27572839). In monocytes, activation leads to the release of CSF2, CF3, IL6, CXCL8 and CCL3 and down-regulates responses to bacterial lipopolysaccharide (LPS), possibly via down-regulation of TLR4 expression and reduced signaling via TLR4 (PubMed:22479404). In eosinophils, activation by ligand binding leads to the release of RNASE2, IL4 and leukotriene C4 (PubMed:12529506). Does not bind class I MHC antigens (PubMed:19230061).
Domains: ig (PF00047), Ig_2 (PF13895)

## Pathways
B cell receptor signaling pathway (map04662); Osteoclast differentiation (map04380)

## Associated metabolites
Lipopolysaccharide

## Gene Ontology
Biological process: negative regulation of toll-like receptor 4 signaling pathway; defense response; positive regulation of granulocyte macrophage colony-stimulating factor production; positive regulation of tumor necrosis factor production; positive regulation of interleukin-1 beta production; positive regulation of interleukin-6 production; positive regulation of interleukin-8 production; negative regulation of lipopolysaccharide-mediated signaling pathway; innate immune response activating cell surface receptor signaling pathway; neutrophil activation involved in immune response; positive regulation of cell activation; positive regulation of granulocyte colony-stimulating factor production; positive regulation of calcium ion transport; innate immune response; signal transduction
Cellular component: integral to plasma membrane; extracellular region
Molecular function: signaling receptor activity; IgM binding; antigen binding

## References
PMID 15489334, PMID 9548455, PMID 19658091, PMID 12529506, PMID 22479404, PMID 27572839, PMID 19230061

Protein: Leukocyte immunoglobulin-like receptor subfamily A member 2 (gene LILRA2, UniProt Q8N149, HMDBP13819); also called CD85 antigen-like family member H, Immunoglobulin-like transcript 1, Leukocyte immunoglobulin-like receptor 7, ILT-1, LIR-7